Curated chemical-gene interactions, Comparative Toxicogenomics Database
Organism: Cricetinae

The compound results in increased expression of mRNA:
- DDIT3 (PMID 19013231)

Compound: Benzopyrenes (MeSH D001580)
